A lipid-related gene of Arabidopsis thaliana (LIPID MAPS Proteome Database).

Function: May be involved in the transport of sterols. {ECO:0000250}.
Similarity: Belongs to the OSBP family. {ECO:0000305}.
Tissue Specificity: Expressed in stems and flowers. {ECO:0000269 PubMed:16897474}.
GO function: lipid binding (IEA)
GO process: lipid transport (IEA)
Domains: Oxysterol-binding protein

Name of this entry: ORP4B, OSBP(oxysterol binding protein)-related protein 4B (Arabidopsis thaliana).